A drug

Properties:
* Formula: C46H56N4O10
* Exact mass: 824.3996
* Mol weight: 824.96
* Source: Catharanthus roseus (Vinca rosea)

Efficacy:
* Antineoplastic, Tubulin polymerization inhibitor

Pathways of the targets:
* Gap junction (hsa04540)

Metabolism:
* Enzyme: CYP3A

Class:
* Antineoplastic
* DG01965  Vinca alkaloid antineoplastic
* Metabolizing enzyme substrate
* DG01633  CYP3A/CYP3A4 substrate

This drug is Vincristine (INN).
KEGG drug D08679
Also called: Tecnocris (TN)

Classification:
* Anatomical Therapeutic Chemical (ATC) classification > L ANTINEOPLASTIC AND IMMUNOMODULATING AGENTS > L01 ANTINEOPLASTIC AGENTS > L01C PLANT ALKALOIDS AND OTHER NATURAL PRODUCTS > L01CA Vinca alkaloids and analogues > L01CA02 Vincristine
* Drug groups > Antineoplastic > DG01965  Vinca alkaloid antineoplastic > DG00690  Vincristine
* Drug groups > Metabolizing enzyme substrate > DG01633  CYP3A/CYP3A4 substrate > DG00690  Vincristine
* Target-based classification of drugs > Not elsewhere classified > Cellular process > Cytoskeleton > TUBB
* Drug metabolizing enzymes and transporters [br08309.html] > Drug metabolizing enzymes

Comment:
* Vinca alkaloid from Catharanthus roseus (Madagascar periwinkle)
* Same as: C07204
* ATC code: L01CA02
* Chemical structure group: DG00690
* Product (DG00690): D02197<JP/US>

Cross-references:
* CAS: 57-22-7
* PubChem: 96025362
* LigandBox: D08679
* NIKKAJI: J10.132J
